Organism: Homo sapiens
Source: CORUM
Cell line: HEK 293 cells
Purification: tandem affinity purification
Reference: PMID 17215244

Subunits (2):
- MTNR1A (melatonin receptor 1A): Melatonin receptor type 1A
- FLNA (filamin A): Filamin-A

Complex: FLNA-MTNR1A complex
Functions: G protein-coupled receptor signaling pathway
